GABRG2 mutation
KEGG variant 2566v1, Homo sapiens
Type: Loss of function
Gene: GABRG2  gamma-aminobutyric acid receptor subunit gamma-2 isoform 1 precursor

Variations
* mutations; OmimVar: 137164

Networks
* Neuroactive ligand signaling (nt06544)

Diseases
* Early infantile epileptic encephalopathy (H00606)
* Febrile seizures (H00783)

References
* Shen D et al. De novo GABRG2 mutations associated with epileptic encephalopathies. Brain 140:49-67 (2017) PMID:27864268
